Category: Infantile convulsions and paroxysmal choreoathetosis, familial (disorder)
Organism: Homo sapiens
Source: DisGeNet, disease

Members (2):
1. PRRT2, SCN8A